Ortholog: carboxylesterase 1
KEGG ortholog K01044
Symbol: CES1
EC: 3.1.1.1

Reactions catalysed
- Cocaine + H2O <=> Ecgonine methyl ester + Benzoate (R06728)
- Capecitabine + H2O <=> 5'-Deoxy-5-fluorocytidine + 1-Pentanol + CO2 (R08220)
- N-Acetylisoniazid + H2O <=> Acetylhydrazine + Isonicotinic acid (R08249)
- Isoniazid + H2O <=> Isonicotinic acid + Hydrazine (R08251)
- Irinotecan + H2O <=> SN-38 + 1,4'-Bipiperidine-1'-carboxylic acid (R08255)
- NPC + H2O <=> SN-38 + 4-Amino-1-piperidinecarboxylic acid (R08258)

Pathways
- Drug metabolism - other enzymes (map00983)

Functional classification
- Enzymes > 3. Hydrolases > 3.1  Acting on ester bonds > 3.1.1  Carboxylic-ester hydrolases > 3.1.1.1  carboxylesterase

Genes in model organisms
- Homo sapiens (human): CES1
- Mus musculus (house mouse): Ces1d, Ces1g, Ces1c, Ces1e, Ces1f, Ces1a, Ces1b, Ces1h
- Drosophila melanogaster (fruit fly): Est-P, Nlg4, Est-6
- Caenorhabditis elegans (nematode): cest-35.2, ges-1
- Rattus norvegicus (rat): Ces1f, Ces1d, Ces1c, Ces1dl1, Ces1e, Cesl1, Ces1a

Cross-references
- GO: 0004091
- CAZy: CE10

References
- Furihata T et al. Identification of di-(2-ethylhexyl) phthalate-induced carboxylesterase 1 in C57BL/6 mouse liver microsomes: purification, cDNA cloning, and baculovirus-mediated expression. Drug Metab Dispos 32:1170-7 (2004) doi:10.1124/dmd.104.000620
- Pindel EV et al. Purification and cloning of a broad substrate specificity human liver carboxylesterase that catalyzes the hydrolysis of cocaine and heroin. J Biol Chem 272:14769-75 (1997) PMID:9169443
